# GPR155
Organism: Homo sapiens
Identifier: Q7Z3F1
Protein name: Lysosomal cholesterol signaling protein

Regulation collected from pathway and interaction resources:
1. AR (Androgen receptor) regulates transcription of GPR155 [HTRIdb; PMID 20610535]
2. FOXP3 (Forkhead box protein P3) regulates transcription of GPR155 [HTRIdb; PMID 20554955]

Intercellular roles and location: cell surface, extracellular, intracellular, plasma membrane transmembrane, receptor, transmembrane